pentanesulfonate (cpd16742) in ModelSEED biochemistry

formula C5H11O3S, charge -1, mass 151.0; SMILES CCCCCS(=O)(=O)[O-]; InChIKey RJQRCOMHVBLQIH-UHFFFAOYSA-M

Synonyms: 1-pentanesulfonate; Pentanesulfonic acid; pentane-1-sulfonate

MetaCyc CPD0-2075; BiGG pentso3

Formed in:
- pentanesulfonate [inside] <=> pentanesulfonate [outside] (rxn12809)
- H2O [inside] + ATP [inside] + pentanesulfonate [outside] => ADP [inside] + Phosphate [inside] + H+ [inside] + pentanesulfonate [inside] (rxn12820)
Consumed in:
- O2 + FMNH2 + pentanesulfonate => H2O + FMN + Sulfite + pentanal (rxn12779)